COMP: pathway-derived functional interactions
Reactome functional interaction network. Organism: Homo sapiens.

COMP is acted on by [expression control] CTCF, EGR1, EP300, HDAC2, NANOG.
COMP is functionally linked, without direction, to [same complex, shared input] ACAN, CD47, ITGA5, ITGAV, ITGB1, ITGB3, MATN1, MATN3, MATN4.